Ferrileghemoglobin
KEGG compound C02683

[Reactions]
- NADH + 2 Ferrileghemoglobin <=> NAD+ + 2 Ferroleghemoglobin + H+ (R00101, EC 1.6.2.6)
- NADPH + 2 Ferrileghemoglobin <=> NADP+ + 2 Ferroleghemoglobin + H+ (R00109, EC 1.6.2.6)

[Cross-references]
- PubChem: 5652
